MNXR168493: reaction in the MetaNetX namespace

Reaction: octanoyl-CoA (MNXM1093479) + 2 malonyl-CoA (MNXM1106093) + 2 H(+) (MNXM1) = 2 CO2 (MNXM13) + 4-hydroxy-6-heptylpyran-2-one (MNXM146968) + 3 CoA (MNXM727276)
Mass and charge balanced.

The same reaction in each source database:
- Rhea 44284: octanoyl-CoA + 2 malonyl-CoA + 2 H(+) = 4-hydroxy-6-heptylpyran-2-one + 2 CO2 + 3 CoA
